Caption: Synthesis pathway of hexasubstituted cyclotriphosphazene compounds, 4a–c.
Paper: Fire Retardancy and Dielectric Strength of Cyclotriphosphazene Compounds with Schiff Base and Ester Linking Units Attached to the Electron-Withdrawing Side Arm. Siti Nur Khalidah Usri, et al. Polymers (Basel). 2022 Oct;14(20):4378. PMC9611927, S3
Pathway figure: Fire Retardancy and Dielectric Strength of Cyclotriphosphazene Compounds with Schiff Base and Ester Linking Units Attached to the Electron-Withdrawing Side Arm
